PathWhiz transport with no transporter recorded (Caenorhabditis elegans)

PS(18:2(9Z,12Z)/20:5(5Z,8Z,11Z,14Z,17Z)): Endoplasmic Reticulum Membrane => Mitochondrial Inner Membrane
PE(18:2(9Z,12Z)/20:5(5Z,8Z,11Z,14Z,17Z)): Endoplasmic Reticulum Membrane <=> Mitochondrial Inner Membrane
PS(18:3(6Z,9Z,12Z)/18:3(6Z,9Z,12Z)): Endoplasmic Reticulum Membrane => Mitochondrial Inner Membrane
PE(18:3(6Z,9Z,12Z)/18:3(6Z,9Z,12Z)): Endoplasmic Reticulum Membrane <=> Mitochondrial Inner Membrane
PS(18:3(6Z,9Z,12Z)/18:3(9Z,12Z,15Z)): Endoplasmic Reticulum Membrane => Mitochondrial Inner Membrane
PE(18:3(6Z,9Z,12Z)/18:3(9Z,12Z,15Z)): Endoplasmic Reticulum Membrane <=> Mitochondrial Inner Membrane
PS(18:3(6Z,9Z,12Z)/20:0): Endoplasmic Reticulum Membrane => Mitochondrial Inner Membrane
PE(18:3(6Z,9Z,12Z)/20:0): Endoplasmic Reticulum Membrane <=> Mitochondrial Inner Membrane
PS(18:3(6Z,9Z,12Z)/20:3(5Z,8Z,11Z)): Endoplasmic Reticulum Membrane => Mitochondrial Inner Membrane
PE(18:3(6Z,9Z,12Z)/20:3(5Z,8Z,11Z)): Endoplasmic Reticulum Membrane <=> Mitochondrial Inner Membrane
PS(18:3(6Z,9Z,12Z)/20:3(8Z,11Z,14Z)): Endoplasmic Reticulum Membrane => Mitochondrial Inner Membrane
PE(18:3(6Z,9Z,12Z)/20:3(8Z,11Z,14Z)): Endoplasmic Reticulum Membrane <=> Mitochondrial Inner Membrane
PS(18:3(6Z,9Z,12Z)/20:4(5Z,8Z,11Z,14Z)): Endoplasmic Reticulum Membrane => Mitochondrial Inner Membrane
PE(18:3(6Z,9Z,12Z)/20:4(5Z,8Z,11Z,14Z)): Endoplasmic Reticulum Membrane <=> Mitochondrial Inner Membrane
PS(18:3(6Z,9Z,12Z)/20:4(8Z,11Z,14Z,17Z)): Endoplasmic Reticulum Membrane => Mitochondrial Inner Membrane
PE(18:3(6Z,9Z,12Z)/20:4(8Z,11Z,14Z,17Z)): Endoplasmic Reticulum Membrane <=> Mitochondrial Inner Membrane
PS(18:3(6Z,9Z,12Z)/20:5(5Z,8Z,11Z,14Z,17Z)): Endoplasmic Reticulum Membrane => Mitochondrial Inner Membrane
PE(18:3(6Z,9Z,12Z)/20:5(5Z,8Z,11Z,14Z,17Z)): Endoplasmic Reticulum Membrane <=> Mitochondrial Inner Membrane
PS(18:3(9Z,12Z,15Z)/18:3(9Z,12Z,15Z)): Endoplasmic Reticulum Membrane => Mitochondrial Inner Membrane
PE(18:3(9Z,12Z,15Z)/18:3(9Z,12Z,15Z)): Endoplasmic Reticulum Membrane <=> Mitochondrial Inner Membrane
PS(18:3(9Z,12Z,15Z)/20:0): Endoplasmic Reticulum Membrane => Mitochondrial Inner Membrane
PE(18:3(9Z,12Z,15Z)/20:0): Endoplasmic Reticulum Membrane <=> Mitochondrial Inner Membrane
PS(18:3(9Z,12Z,15Z)/20:3(5Z,8Z,11Z)): Endoplasmic Reticulum Membrane => Mitochondrial Inner Membrane
PE(18:3(9Z,12Z,15Z)/20:3(5Z,8Z,11Z)): Endoplasmic Reticulum Membrane <=> Mitochondrial Inner Membrane
PS(18:3(9Z,12Z,15Z)/20:3(8Z,11Z,14Z)): Endoplasmic Reticulum Membrane => Mitochondrial Inner Membrane
PE(18:3(9Z,12Z,15Z)/20:3(8Z,11Z,14Z)): Endoplasmic Reticulum Membrane <=> Mitochondrial Inner Membrane
PS(18:3(9Z,12Z,15Z)/20:4(5Z,8Z,11Z,14Z)): Endoplasmic Reticulum Membrane => Mitochondrial Inner Membrane
PE(18:3(9Z,12Z,15Z)/20:4(5Z,8Z,11Z,14Z)): Endoplasmic Reticulum Membrane <=> Mitochondrial Inner Membrane
PS(18:3(9Z,12Z,15Z)/20:4(8Z,11Z,14Z,17Z)): Endoplasmic Reticulum Membrane => Mitochondrial Inner Membrane
PE(18:3(9Z,12Z,15Z)/20:4(8Z,11Z,14Z,17Z)): Endoplasmic Reticulum Membrane <=> Mitochondrial Inner Membrane
PS(18:3(9Z,12Z,15Z)/20:5(5Z,8Z,11Z,14Z,17Z)): Endoplasmic Reticulum Membrane => Mitochondrial Inner Membrane
PE(18:3(9Z,12Z,15Z)/20:5(5Z,8Z,11Z,14Z,17Z)): Endoplasmic Reticulum Membrane <=> Mitochondrial Inner Membrane
PS(20:0/20:0): Endoplasmic Reticulum Membrane => Mitochondrial Inner Membrane
PE(20:0/20:0): Endoplasmic Reticulum Membrane <=> Mitochondrial Inner Membrane
PS(20:0/20:3(5Z,8Z,11Z)): Endoplasmic Reticulum Membrane => Mitochondrial Inner Membrane
PE(20:0/20:3(5Z,8Z,11Z)): Endoplasmic Reticulum Membrane <=> Mitochondrial Inner Membrane
PS(20:0/20:3(8Z,11Z,14Z)): Endoplasmic Reticulum Membrane => Mitochondrial Inner Membrane
PE(20:0/20:3(8Z,11Z,14Z)): Endoplasmic Reticulum Membrane <=> Mitochondrial Inner Membrane
PS(20:0/20:4(5Z,8Z,11Z,14Z)): Endoplasmic Reticulum Membrane => Mitochondrial Inner Membrane
PE(20:0/20:4(5Z,8Z,11Z,14Z)): Endoplasmic Reticulum Membrane <=> Mitochondrial Inner Membrane
PS(20:0/20:4(8Z,11Z,14Z,17Z)): Endoplasmic Reticulum Membrane => Mitochondrial Inner Membrane
PE(20:0/20:4(8Z,11Z,14Z,17Z)): Endoplasmic Reticulum Membrane <=> Mitochondrial Inner Membrane
PS(20:0/20:5(5Z,8Z,11Z,14Z,17Z)): Endoplasmic Reticulum Membrane => Mitochondrial Inner Membrane
PE(20:0/20:5(5Z,8Z,11Z,14Z,17Z)): Endoplasmic Reticulum Membrane <=> Mitochondrial Inner Membrane
PS(20:3(5Z,8Z,11Z)/20:3(5Z,8Z,11Z)): Endoplasmic Reticulum Membrane => Mitochondrial Inner Membrane
PE(20:3(5Z,8Z,11Z)/20:3(5Z,8Z,11Z)): Endoplasmic Reticulum Membrane <=> Mitochondrial Inner Membrane
PS(20:3(5Z,8Z,11Z)/20:3(8Z,11Z,14Z)): Endoplasmic Reticulum Membrane => Mitochondrial Inner Membrane
PE(20:3(5Z,8Z,11Z)/20:3(8Z,11Z,14Z)): Endoplasmic Reticulum Membrane <=> Mitochondrial Inner Membrane
PS(20:3(5Z,8Z,11Z)/20:4(5Z,8Z,11Z,14Z)): Endoplasmic Reticulum Membrane => Mitochondrial Inner Membrane
PE(20:3(5Z,8Z,11Z)/20:4(5Z,8Z,11Z,14Z)): Endoplasmic Reticulum Membrane <=> Mitochondrial Inner Membrane
PS(20:3(5Z,8Z,11Z)/20:4(8Z,11Z,14Z,17Z)): Endoplasmic Reticulum Membrane => Mitochondrial Inner Membrane
PE(20:3(5Z,8Z,11Z)/20:4(8Z,11Z,14Z,17Z)): Endoplasmic Reticulum Membrane <=> Mitochondrial Inner Membrane
PS(20:3(5Z,8Z,11Z)/20:5(5Z,8Z,11Z,14Z,17Z)): Endoplasmic Reticulum Membrane => Mitochondrial Inner Membrane
PE(20:3(5Z,8Z,11Z)/20:5(5Z,8Z,11Z,14Z,17Z)): Endoplasmic Reticulum Membrane <=> Mitochondrial Inner Membrane
PS(20:3(8Z,11Z,14Z)/20:3(8Z,11Z,14Z)): Endoplasmic Reticulum Membrane => Mitochondrial Inner Membrane
PE(20:3(8Z,11Z,14Z)/20:3(8Z,11Z,14Z)): Endoplasmic Reticulum Membrane <=> Mitochondrial Inner Membrane
PS(20:3(8Z,11Z,14Z)/20:4(5Z,8Z,11Z,14Z)): Endoplasmic Reticulum Membrane => Mitochondrial Inner Membrane
PE(20:3(8Z,11Z,14Z)/20:4(5Z,8Z,11Z,14Z)): Endoplasmic Reticulum Membrane <=> Mitochondrial Inner Membrane
PS(20:3(8Z,11Z,14Z)/20:4(8Z,11Z,14Z,17Z)): Endoplasmic Reticulum Membrane => Mitochondrial Inner Membrane
PE(20:3(8Z,11Z,14Z)/20:4(8Z,11Z,14Z,17Z)): Endoplasmic Reticulum Membrane <=> Mitochondrial Inner Membrane
PS(20:3(8Z,11Z,14Z)/20:5(5Z,8Z,11Z,14Z,17Z)): Endoplasmic Reticulum Membrane => Mitochondrial Inner Membrane
PE(20:3(8Z,11Z,14Z)/20:5(5Z,8Z,11Z,14Z,17Z)): Endoplasmic Reticulum Membrane <=> Mitochondrial Inner Membrane
PS(20:4(5Z,8Z,11Z,14Z)/20:4(5Z,8Z,11Z,14Z)): Endoplasmic Reticulum Membrane => Mitochondrial Inner Membrane
PE(20:4(5Z,8Z,11Z,14Z)/20:4(5Z,8Z,11Z,14Z)): Endoplasmic Reticulum Membrane <=> Mitochondrial Inner Membrane
PS(20:4(5Z,8Z,11Z,14Z)/20:4(8Z,11Z,14Z,17Z)): Endoplasmic Reticulum Membrane => Mitochondrial Inner Membrane
PE(20:4(5Z,8Z,11Z,14Z)/20:4(8Z,11Z,14Z,17Z)): Endoplasmic Reticulum Membrane <=> Mitochondrial Inner Membrane
PS(20:4(5Z,8Z,11Z,14Z)/20:5(5Z,8Z,11Z,14Z,17Z)): Endoplasmic Reticulum Membrane => Mitochondrial Inner Membrane
PE(20:4(5Z,8Z,11Z,14Z)/20:5(5Z,8Z,11Z,14Z,17Z)): Endoplasmic Reticulum Membrane <=> Mitochondrial Inner Membrane
PS(20:4(8Z,11Z,14Z,17Z)/20:4(8Z,11Z,14Z,17Z)): Endoplasmic Reticulum Membrane => Mitochondrial Inner Membrane
PE(20:4(8Z,11Z,14Z,17Z)/20:4(8Z,11Z,14Z,17Z)): Endoplasmic Reticulum Membrane <=> Mitochondrial Inner Membrane
PS(20:4(8Z,11Z,14Z,17Z)/20:5(5Z,8Z,11Z,14Z,17Z)): Endoplasmic Reticulum Membrane => Mitochondrial Inner Membrane
PE(20:4(8Z,11Z,14Z,17Z)/20:5(5Z,8Z,11Z,14Z,17Z)): Endoplasmic Reticulum Membrane <=> Mitochondrial Inner Membrane
PS(20:5(5Z,8Z,11Z,14Z,17Z)/20:5(5Z,8Z,11Z,14Z,17Z)): Endoplasmic Reticulum Membrane => Mitochondrial Inner Membrane
PE(20:5(5Z,8Z,11Z,14Z,17Z)/20:5(5Z,8Z,11Z,14Z,17Z)): Endoplasmic Reticulum Membrane <=> Mitochondrial Inner Membrane
3 Sodium: Cytosol => Extracellular Space; 2 Potassium: Cytosol <= Extracellular Space
Water: Cytosol <=> Extracellular Space
Sodium: Extracellular Space => Cytosol; Potassium: Extracellular Space => Cytosol; 2 Chloride ion: Extracellular Space => Cytosol
Organic Anion: Cytosol => Extracellular Space
Chloride ion: Cytosol => Extracellular Space; Potassium: Cytosol => Extracellular Space
Organic Cation: Cytosol => Extracellular Space
Hydrogen carbonate: Extracellular Space => Cytosol
Hydrogen carbonate: Cytosol => Extracellular Space
Prothrombin and coagulation factors VII, IX and X: Liver => Blood Vessel
Renin: Kidney => Blood Vessel
Angiotensinogen: Liver => Blood Vessel
Insulin: Pancreas, Beta cell, Cytoplasm => Extracellular Space
[Period circadian protein homolog 1:Cryptochrome-1]: Cytoplasm => Nucleus
Phosphoenolpyruvic acid: Cytosol => Mitochondrion; Pyruvic acid: Cytosol => Mitochondrion